A KEGG ortholog group

## Pathways
Cell cycle - yeast (map04111)
Meiosis - yeast (map04113)

## Functional classification
KEGG Orthology (KO) > Brite Hierarchies > Protein families: genetic information processing > DNA repair and recombination proteins
DNA repair and recombination proteins > Eukaryotic type > Check point factors > Rad17-Mec3-Ddc1 complex

This ortholog is G2-specific checkpoint protein.
KEGG ortholog K02544
Symbol: MEC3

## Genes in model organisms
Saccharomyces cerevisiae (budding yeast): MEC3

## References
Majka J and Burgers PM. Function of Rad17/Mec3/Ddc1 and its partial complexes in the DNA damage checkpoint. DNA Repair (Amst) 4:1189-94 (2005) doi:10.1016/j.dnarep.2005.07.008
